Organism: Pseudomonas aeruginosa PAO1
Location: Cell inner membrane; Multi-pass membrane protein
General function: Involved in lipopolysaccharide-transporting ATPase acti
Specific function: Part of the ABC transporter complex lptBFG involved in the translocation of lipopolysaccharide (LPS) from the inner membrane to the outer membrane

Metabolites
4-Amino-4-deoxy-L-arabinose modified core oligosaccharide lipid A; Adenosine triphosphate; ADP; Hydrogen ion; KDO(2)-lipid IV(A); KDO2-Lipid A; LPS (1-O-antigen); LPS (4-O-antigen); Phosphate; Phosphoethanolamine KDO(2)-lipid (A); Ra-LPS; Water

Gene Ontology
Component: cell part; integral to membrane; intrinsic to membrane; membrane part

Protein: Lipopolysaccharide export system permease protein lptF (lptF, PA3828)